ZNF574 (Homo sapiens): relations recorded in Comparative Toxicogenomics Database
This database curates links between chemicals and genes. Its gene-to-gene pairs are inferred by rule, often only because both genes are linked to the same chemical, so the cited papers may not show a direct effect.

ZNF574 is affected by (-)-epigallocatechin 3-gallate [PMID 22079256]; 2-palmitoylglycerol [PMID 37199045]; Arsenic [PMID 25304211]; CGP 52608 [PMID 28238834]; Delta(9)-tetrahydrocannabinol [PMID 29691375]; FR900359 [PMID 37730182]; N(alpha)-methyl-L-tryptophan [PMID 31054353]; Resveratrol [PMID 23557933]; Zinc deficiency [PMID 18593933]; aristolochic acid A [PMID 33212167]; cyclosporin A [PMID 25562108]; diuron [PMID 35967413]; doxorubicin [PMID 29803840]; irinotecan [PMID 18927307]; potassium chromate [PMID 22079256]; valproic acid [PMID 29154799].
ZNF574 is in a complex with RORA.